DDX21: pathway-derived functional interactions
Reactome functional interaction network. Organism: Homo sapiens.

DDX21 acts on [activation] PELP1, SENP3, TEX10, WDR18.
DDX21 acts on [catalysis] H3-3A, H3C1, H3C15, H4C1.
DDX21 is acted on by [activation] GSK3B.
DDX21 is acted on by [expression control] MAX, MYC.
DDX21 is functionally linked, without direction, to [same complex, same reaction] PES1.
DDX21 is functionally linked, without direction, to [same complex, shared input] BAZ1B, DEK, EP300, ERCC6, KAT2A, KAT2B, MYBBP1A, MYO1C, POLR1A, POLR1B, POLR1C, POLR1D, POLR1E, POLR1F, POLR1G, POLR1H, POLR2E, POLR2F, POLR2H, POLR2K, POLR2L, SF3B1, SMARCA5, TAF1A, TAF1B, TAF1C, TAF1D, TBP.
DDX21 is functionally linked, without direction, to [same complex] EBNA1BP2, GNL3.
DDX21 is functionally linked, without direction, to [same reaction] BOP1, LAS1L, NOL9, WDR12.
DDX21 is functionally linked, without direction, to [shared input] ACTB.